phenylpropanoid biosynthesis, initial reactions

3 reactions in ModelSEED biochemistry, ordered through shared intermediates.

1. L-phenylalanine ammonia-lyase (trans-cinnamate-forming) (rxn00495): L-Phenylalanine <=> NH3 + (E)-Cinnamate. EC 4.3.1.24, 4.3.1.25, 4.3.1.5; dG'0 -1.0 +/- 0.2 kcal/mol (openTECR)
2. trans-cinnamate,NADPH:oxygen oxidoreductase (4-hydroxylating) (rxn01611): NADPH + O2 + H+ + (E)-Cinnamate => H2O + NADP + 4-Coumarate. EC 1.14.13.11
3. unnamed reaction (rxn47970): O2 + (E)-Cinnamate + Reduced flavin <=> H2O + H+ + 4-Coumarate + Flavin. EC 1.14.14.91

Classes: Rosmarinate Biosynthesis; Coumarin Biosynthesis; Cinnamate Biosynthesis; Cell Structure Biosynthesis; Metabolic Clusters; Phenylpropanoid Derivative Biosynthesis; Secondary Metabolite Biosynthesis

Contained in: rosmarinic acid biosynthesis I; superpathway of scopolin and esculin biosynthesis; superpathway of rosmarinic acid biosynthesis; suberin monomers biosynthesis; Plant Cell Structures